Complex: CD36-PCSK9 complex
Species: Homo sapiens
Database: CORUM
Description: In patients with atrial fibrillation, PCSK9 interacts with platelets via the CD36 receptor and activates Nox2. This effect is enhanced in the presence of LDL (PMID: 32252393).
Functions: regulation of platelet activation; cellular response to low-density lipoprotein particle stimulus
Cell line: platelets stimulated with PCSK9
Purification: anti bait coimmunoprecipitation
Reference: PMID 32252393

Subunits (2):
- PCSK9 (proprotein convertase subtilisin/kexin type 9): Proprotein convertase subtilisin/kexin type 9
- CD36 (CD36 molecule (CD36 blood group)): Platelet glycoprotein 4
